Text mining of the figure suggests these Homo sapiens genes: TNF, TF, TFPI, C3

Caption: Fat tissue produces less adiponectin and is infiltrated by macrophages that release tumour necrosis factor (TNF), IL-1, and IL-6. This inflammatory state increases the synthesis of plasminogen activator inhibitor 1 (PAI1) and tissue factor (TF) by endothelial cells, as well as coagulation factors, carboxypeptidase B2 (also known as thrombin-activable fibrinolysis inhibitor; TAFI), PAI1, and acute phase proteins, such as complement C3, by the liver. TNF blocks the vasculoprotective insulin pathway involving insulin receptor substrate (IRS)–phosphoinositide 3-kinase (PI3K)–RACα serine/threonine-protein kinase (AKT) and activates inflammation through the signalling pathway involving c-Jun N-terminal kinase (JNK)–inhibitor of nuclear factor-κB kinase (IKK)–nuclear factor-κB (NF-κB). Impaired IRS–PI3K–AKT transduction alters nitric oxide (NO) and insulin-responsive glucose transporter type 4 (GLUT4; also known as SLC2A4) function, whereas the prothrombotic insulin pathway involving growth factor receptor-bound protein (GRB)–mitogen-activated protein kinase (MAPK) remains effective. Inflammation also blunts peroxisome proliferator-activated receptor-γ (PPARγ)-mediated synthesis of the anticoagulant tissue factor pathway inhibitor (TFPI). Hyperglycaemia increases production of reactive oxygen species (ROS) and contributes to endothelial dysfunction. Increased levels of glycated haemoglobin (HbA1c) alter the physiological transport and release of NO. Hyperglycaemia and triglyceridaemia favour the synthesis of coagulation factors and PAI1.
Paper: Prevention of atherothrombotic events in patients with diabetes mellitus: from antithrombotic therapies to new-generation glucose-lowering drugs. Giuseppe Patti, et al. Nat Rev Cardiol. 2019;16(2):113-130. PMC7136162, Fig. 2
Pathway figure: Prevention of atherothrombotic events in patients with diabetes mellitus: from antithrombotic therapies to new-generation glucose-lowering drugs
